Nucleic acid induced innate immune pathways and their inhibition by CDK inhibitor (CDKi)
Cyclin-dependent kinase activity is required for type I interferon production. Oya Cingöz, et al. Proc Natl Acad Sci U S A. 2018 Mar 27;115(13):E2950-E2959. PMC5879699, Fig. 6

Nucleic acid induced innate immune pathways and their inhibition by CDK inhibitor (CDKi). Recognition of PAMPs by pattern-recognition receptors (PRRs) triggers innate immune signaling pathways that activate the transcription factors NF-κB and IRF3, which mediate type I IFN production. IFN is released from the cell, interacts with its receptor on the cell surface and activates receptor-associated JAKs. JAKs in turn phosphorylate and activate the STAT family of transcription factors, which stimulate ISG production. In the presence of CDK inhibitors, nucleic acid recognition occurs normally, IRF3 is activated and IFN-β mRNA is synthesized, but the production of IFN-β protein is blocked at the stage of translation. Lack of IFN production prevents receptor signaling, JAK/STAT pathway activation and ISG mRNA induction.

Text mining of the figure suggests these Homo sapiens genes: IFNB1, JAK2, STAT4, IFNAR1, STAT6, JAK3, IRF3, JAK1, STAT3, STAT5A, STAT5B, STAT1, STAT2, NFKB1, TYK2
